EC 2.4.1.179: lactosylceramide beta-1,3-galactosyltransferase

Reaction catalysed:
- a beta-D-galactosyl-(1->4)-beta-D-glucosyl derivative + UDP-alpha-D-galactose = a beta-D-galactosyl-(1->3)-beta-D-galactosyl-(1->4)-beta-D-glucosaminyl derivative + UDP + H(+)
Comments:
- R may be an oligosaccharide or a glycolipid.
- Lactose can also act as acceptor, more slowly.
- Involved in the elongation of oligosaccharide chains, especially in glycolipids.
Class: Transferases (EC 2.-.-.-) > Glycosyltransferases (EC 2.4.-.-) > Hexosyltransferases (EC 2.4.1.-)
Rhea reactions: a beta-D-galactosyl-(1->4)-beta-D-glucosyl derivative + UDP-alpha-D-galactose = a beta-D-galactosyl-(1->3)-beta-D-galactosyl-(1->4)-beta-D-glucosaminyl derivative + UDP + H(+) (RHEA:18413)
